Curated chemical-gene interactions, Comparative Toxicogenomics Database
Organism: Rattus norvegicus

The compound results in decreased activity of protein:
- Glud1, Idh2 (PMID 37871522)

Effects on cell and tissue processes:
- [2-amino-1-methyl-6-phenylimidazo(4,5-b)pyridine affects amino acid biosynthetic process] which results in decreased abundance of the compound, in Feces (PMID 33945839)
- the compound affects ATP metabolic process, in Brain, Mitochondria (PMID 37871522)
- [the compound affects ATP metabolic process] which results in decreased abundance of Adenosine Triphosphate, in Brain, Mitochondria (PMID 37871522)
- the compound results in decreased cytochrome-c oxidase activity, in Brain, Mitochondria (PMID 37871522)
- the compound results in decreased isocitrate dehydrogenase (NAD+) activity, in Brain, Mitochondria (PMID 37871522)

Compound: N-acetylglutamic acid (MeSH C016195)
